Organism: Hamiltonella defensa subsp. Acyrthosiphon pisum (strain 5AT)

Member: S-adenosylmethionine:tRNA ribosyltransferase-isomerase, gene queA (HDEF_0086), UniProt C4K8M4, EC 2.4.99.17
  7-aminomethyl-7-carbaguanosine(34) in tRNA + S-adenosyl-L-methionine = epoxyqueuosine(34) in tRNA + adenine + L-methionine + 2 H(+) [RHEA:32155]
  Location: Cytoplasm
  Function: Transfers and isomerizes the ribose moiety from AdoMet to the 7-aminomethyl group of 7-deazaguanine (preQ1-tRNA) to give epoxyqueuosine (oQ-tRNA).
  Evidence for the pathway: by sequence model
Member: Queuine tRNA-ribosyltransferase, gene tgt (HDEF_0085), UniProt C4K8M3, EC 2.4.2.29
  7-aminomethyl-7-carbaguanine + guanosine(34) in tRNA = 7-aminomethyl-7-carbaguanosine(34) in tRNA + guanine [RHEA:24104]
  Cofactors: Zn(2+)
  Evidence for the pathway: by sequence model

Pathway: tRNA-queuosine biosynthesis (trna modification) in Hamiltonella defensa subsp. Acyrthosiphon pisum (strain 5AT).
